Organisms with evidence: Rhodococcus (subgen. Prescottella) equi, Mycobacterium tuberculosis H37Rv, Rhodococcus jostii RHA1, Rhodococcus rhodochrous, Saccharomyces cerevisiae, Homo sapiens, Rhodococcus equi 103S
Source: MetaCyc
The source copy stores no step order; order and directions below are inferred from shared metabolites.

Reaction steps:
1. oxygen + cholesterol => cholest-5-en-3-one + hydrogen peroxide (EC 1.1.3.6)
   enzyme: cholesterol oxidase [Rhodococcus equi], encoded by choB (P22637); cofactors: FAD
2. cholest-5-en-3-one => cholest-4-en-3-one (EC 5.3.3.1)
   enzyme: cholest-5-en-3-one isomerase [Mycobacterium tuberculosis], encoded by hsdD (Rv1106c); located in cytosol
   enzyme: cholestenone isomerase [Rhodococcus equi], encoded by choB (P22637)
3. cholest-4-en-3-one + oxygen + 2 reduced ferredoxin [iron-sulfur] cluster + 2 H+ => (25S)-26-hydroxycholest-4-en-3-one + H2O + 2 oxidized ferredoxin [iron-sulfur] cluster (EC 1.14.13.141)
   enzyme: cholest-4-en-3-one 26-monooxygenase [Mycobacterium tuberculosis], encoded by cyp125 (Rv3545c)
   enzyme: cholest-4-en-3-one 26-monooxygenase [Rhodococcus jostii], encoded by cyp125 (RHA1_ro04679)
4. (25S)-26-hydroxycholest-4-en-3-one + 2 reduced ferredoxin [iron-sulfur] cluster + 2 H+ + oxygen => (25S)-26-oxocholest-4-en-3-one + 2 oxidized ferredoxin [iron-sulfur] cluster + 2 H2O (EC 1.1.1)
   enzyme: cholest-4-en-3-one 26-monooxygenase [Mycobacterium tuberculosis], encoded by cyp125 (Rv3545c)
   enzyme: cholest-4-en-3-one 26-monooxygenase [Rhodococcus jostii], encoded by cyp125 (RHA1_ro04679)
5. (25S)-26-oxocholest-4-en-3-one + 2 reduced ferredoxin [iron-sulfur] cluster + oxygen + H+ => (25S)-3-oxocholest-4-en-26-oate + 2 oxidized ferredoxin [iron-sulfur] cluster + H2O (EC 1.2.1)
   enzyme: cholest-4-en-3-one 26-monooxygenase [Mycobacterium tuberculosis], encoded by cyp125 (Rv3545c)
   enzyme: cholest-4-en-3-one 26-monooxygenase [Rhodococcus jostii], encoded by cyp125 (RHA1_ro04679)
6. (25S)-3-oxocholest-4-en-26-oate + ATP + coenzyme A => (25S)-3-oxocholest-4-en-26-oyl-CoA + AMP + diphosphate (EC 6.2.1.42)
   enzyme: 3-oxocholest-4-en-26-oate–CoA ligase [Rhodococcus rhodochrous], encoded by fadD19 (E3UUE6)
   enzyme: (25S)-3-oxocholest-4-en-26-oate--CoA ligase [Mycobacterium tuberculosis], encoded by fadD19 (Rv3515c)
   enzyme: acyl-CoA synthetase [Saccharomyces cerevisiae], encoded by FAA2 (YER015W); located in peroxisomal membrane
7. (25S)-3-oxocholest-4-en-26-oyl-CoA + an oxidized unknown electron carrier => 3-oxocholest-4,24-dien-26-oyl-CoA + a reduced unknown electron carrier (EC 1.3.99.-)
   enzyme: 3-oxocholest-4-en-26-oyl-CoA dehydrogenase [Mycobacterium tuberculosis], encoded by ChsE5 (Rv3505) + ChsE4 (Rv3504); cofactors: FAD
8. 3-oxocholest-4,24-dien-26-oyl-CoA + H2O => 24-hydroxy-3-oxocholest-4-en-26-oyl-CoA (EC 4.2.1.-)
   enzyme: 3-oxocholest-4,24-dien-26-oyl-CoA hydratase [Mycobacterium tuberculosis], encoded by echA19 (Rv3516)
9. 24-hydroxy-3-oxocholest-4-en-26-oyl-CoA + NAD+ => 3,24-dioxocholest-4-en-26-oyl-CoA + NADH + H+ (EC 1.1.1.35)
   no enzyme is linked to this step in the database
10. 3,24-dioxocholest-4-en-26-oyl-CoA + coenzyme A => 3-oxochol-4-en-24-oyl-CoA + propanoyl-CoA (EC 2.3.1.176)
   enzyme: 3,24-dioxocholest-4-en-27-oyl-CoA:coenzyme A propanoyl-transferase [Mycobacterium tuberculosis], encoded by fadA5 (Rv3546)
11. 3-oxochol-4-en-24-oyl-CoA + an oxidized unknown electron carrier => 3-oxochol-4,22-dien-24-oyl-CoA + a reduced unknown electron carrier (EC 1.3.99.-)
   enzyme: 3-oxochol-4-en-24-oyl-CoA dehydrogenase [Mycobacterium tuberculosis], encoded by ChsE3 (Rv3573c); cofactors: FAD
12. 3-oxochol-4,22-dien-24-oyl-CoA + H2O => 22-hydroxy-3-oxochol-4-en-24-oyl-CoA (EC 4.2.1.-)
   enzyme: 3-oxochol-4,22-dien-24-oyl-CoA hydratase, gene not recorded
13. 22-hydroxy-3-oxochol-4-en-24-oyl-CoA + NAD+ => 3,22-dioxochol-4-en-24-oyl-CoA + NADH + H+ (EC 1.1.1.-)
   no enzyme is linked to this step in the database
14. 3,22-dioxochol-4-en-24-oyl-CoA + coenzyme A => 3-oxo-4-pregnene-20-carboxyl-CoA + acetyl-CoA (EC 2.3.1.16)
   enzyme: 3-ketoacyl-CoA thiolase, peroxisomal [Homo sapiens], encoded by ACAA1 (P09110); located in peroxisome
   enzyme: 3,22-dioxochol-4-en-24-oyl-CoA:coenzyme A acetyl-transferase [Mycobacterium tuberculosis], encoded by fadA5 (Rv3546); inhibited by coenzyme A (competitive)
   enzyme: 3-oxoacyl CoA thiolase [Saccharomyces cerevisiae], encoded by POT1 (YIL160C)
15. 3-oxo-4-pregnene-20-carboxyl-CoA + an oxidized unknown electron carrier => 3-oxo-4,17-pregnadiene-20-carboxyl-CoA + a reduced unknown electron carrier (EC 1.3.99.-)
   enzyme: 3-oxo-23,24-bisnorchol-4-en-22-oyl-CoA dehydrogenase [Rhodococcus equi], encoded by chsE2 (E4WCW6) + chsE1 (E4WCW5)
   enzyme: 3-oxo-23,24-bisnorchol-4-en-22-oyl-CoA dehydrogenase [Mycobacterium tuberculosis], encoded by chsE2 (Rv3543c) + chsE1 (Rv3544c)
16. 3-oxo-4,17-pregnadiene-20-carboxyl-CoA + H2O => 17-hydroxy-3-oxo-4-pregnane-20-carboxyl-CoA (EC 4.2.1.-)
   enzyme: 3-oxo-23,24-bisnorchol-4,17(20)-dien-22-oyl-CoA hydratase [Rhodococcus equi], encoded by chsH2 (E4WCW8) + chsH1 (E4WCW7)
   enzyme: 3-oxo-23,24-bisnorchol-4,17(20)-dien-22-oyl-CoA hydratase [Mycobacterium tuberculosis], encoded by chsH2 (Rv3542c) + chsH1 (Rv3541c)
17. 17-hydroxy-3-oxo-4-pregnane-20-carboxyl-CoA => androst-4-ene-3,17-dione + propanoyl-CoA (EC 2.3.1.-)
   enzyme: 3-oxo-23,24-bisnorchol-4-en-17-ol-22-oyl-CoA lyase [Rhodococcus equi], encoded by ltp2 (E4WCW9)
   enzyme: 3-oxo-23,24-bisnorchol-4-en-17-ol-22-oyl-CoA lyase [Mycobacterium tuberculosis], encoded by ltp2 (Rv3540c)

Genes (17): choB, hsdD, cyp125, fadD19, FAA2, ChsE5, ChsE4, echA19, fadA5, ChsE3, ACAA1, POT1, chsE2, chsE1, chsH2, chsH1, ltp2

This is the pathway cholesterol degradation to androstenedione I (cholesterol oxidase)

Identifier: PWY-6945
Pathway class: Cholesterol Degradation
Part of: superpathway of cholesterol degradation I (cholesterol oxidase)
Expected taxonomic range: Bacteria
Key reactions: cholesterol oxidase
